AIRE
Organism: Homo sapiens
Identifier: O43918
Protein name: Autoimmune regulator

Regulation collected from pathway and interaction resources:
1. PRKDC (DNA-dependent protein kinase catalytic subunit) acts on AIRE [PhosphoSite, RLIMS-P, SPIKE, Sparser, iPTMnet; PMID 17997173, 27365398, 20085707]
2. DAXX (Death domain-associated protein 6) inhibits AIRE [Lit-BM-17, SIGNOR; PMID 20185822]
3. Signalling regulators without a cited paper, each activates AIRE: BMPR1A, BUB1, CHEK2, HASPIN, HSPA1A, HSPA1B, IFNG, ITK, RAF1, STK36, TGFBR2, VRK1 [Wang]
4. DAXX (Death domain-associated protein 6) represses transcription of AIRE [TRRUST; PMID 20185822]
5. Transcription factors without a cited paper, each regulates transcription of AIRE: JUN [JASPAR, RegNetwork, TRED, DoRothEA confidence C]
6. Phosphorylation at Thr68 by PRKDC [PhosphoSite, RLIMS-P, Sparser; PMID 17997173]
7. Phosphorylation at Ser156 by PRKDC [PhosphoSite, RLIMS-P, Sparser; PMID 17997173]
8. Binding partners, no direction known: ABL1 [DOMINO, SPIKE; PMID 17474147]; AIRE [HINT, HPRD, IntAct, Lit-BM-17; PMID 10748110, 11533054, 12929931, 15712268, 20185822, 28540407]; CREBBP [HINT, HPRD, Lit-BM-17; PMID 10748110, 12929931]; CRK [DOMINO, SPIKE; PMID 17474147]; FYN [DOMINO, SPIKE; PMID 17474147]; GRB2 [DOMINO, SPIKE; PMID 17474147]; H3C3 [DOMINO, IntAct, Lit-BM-17, SPIKE; PMID 18292755]; NCK1 [DOMINO, SPIKE; PMID 17474147]; PIK3R1 [DOMINO, SPIKE; PMID 17474147]; PLCG1 [DOMINO, InnateDB, SPIKE; PMID 17474147]; SRC [DOMINO, SPIKE; PMID 17474147]

Intercellular roles and location: intracellular